IRAK4: innate immunity interactions
Curated in InnateDB. Organism: Homo sapiens.

- Complex of 18 interactors (physical association). anti tag coimmunoprecipitation, epithelial cell, embryonic kidney cell line, PMID 21903422
- Complex of 18 interactors (physical association). pull down, epithelial cell, embryonic kidney cell line, PMID 21827211
- Complex of 3 interactors (physical association). anti tag coimmunoprecipitation, epithelial cell, embryonic kidney cell line, PMID 21903422
- Complex of 3 interactors (physical association). anti tag coimmunoprecipitation, epithelial cell, kidney, PMID 12150927
- Complex of 3 interactors (physical association). x-ray crystallography, PMID 20485341; pull down, PMID 20485341
- Complex of 4 interactors (physical association). anti tag coimmunoprecipitation, epithelial cell, embryonic kidney cell line, PMID 21829704
- Complex of 5 interactors (physical association). anti bait coimmunoprecipitation, epithelial cell, embryonic kidney cell line, PMID 21829704
- Complex of 5 interactors (physical association). anti tag coimmunoprecipitation, epithelial cell, embryonic kidney cell line, PMID 21829704
- IL1R1 interacts with IRAK4 (physical association). affinity chromatography technology, PMID 12609980; anti tag coimmunoprecipitation, epithelial cell, embryonic kidney cell line, PMID 15905496
- IRAK2 interacts with IRAK4 (physical association). affinity chromatography technology, PMID 21903422; pull down, PMID 20485341; Split renilla luciferase complementation, epithelial cell, embryonic kidney cell line, PMID 24973222
- IRAK4 interacts with IRAK1 (physical association). affinity chromatography technology, PMID 11960013; affinity chromatography technology, PMID 21903422; affinity chromatography technology, PMID 12538665; affinity chromatography technology, PMID 17785851; affinity chromatography technology, PMID 16951688; affinity chromatography technology, PMID 16024789; affinity chromatography technology, PMID 19166926; affinity chromatography technology, PMID 17276401; anti tag coimmunoprecipitation, epithelial cell, embryonic kidney cell line, PMID 15905496; affinity chromatography technology, PMID 24735611
- IRAK4 interacts with MYD88 (physical association). pull down, PMID 19167362; anti tag coimmunoprecipitation, epithelial cell, embryonic kidney cell line, PMID 20966070; affinity chromatography technology, PMID 11960013; affinity chromatography technology, PMID 22011580; affinity chromatography technology, PMID 12538665; affinity chromatography technology, PMID 17548806; anti tag coimmunoprecipitation, epithelial cell, embryonic kidney cell line, PMID 15905496; affinity chromatography technology, PMID 24735611; anti bait coimmunoprecipitation, monocyte, peripheral blood, PMID 26732763
- IRAK4 interacts with PELI2 (physical association). coimmunoprecipitation, kidney cell line, PMID 12860405; two hybrid, PMID 12860405; enzymatic study, PMID 12860405
- IRAK4 interacts with TNFRSF13B (physical association). pull down, B cell, B-lymphoma cell line, PMID 20676093; affinity chromatography technology, PMID 20676093
- IRAK4 interacts with UNC5CL (physical association). anti tag coimmunoprecipitation, epithelial cell, embryonic kidney cell line, PMID 22158417
- IRAK4 physically interacts with IL1R1 (physical interaction). coimmunoprecipitation, kidney cell line, PMID 12609980
- IRAK4 physically interacts with IL1RL1 (physical interaction). coimmunoprecipitation, kidney cell line, PMID 16286016; anti tag coimmunoprecipitation, kidney cell line, PMID 12538665; coimmunoprecipitation, kidney cell line, PMID 15084582
- IRAK4 physically interacts with IRAK1 (physical interaction). two hybrid, PMID 12860405; coimmunoprecipitation, kidney cell line, PMID 17276401; coimmunoprecipitation, kidney cell line, PMID 12538665; coimmunoprecipitation, kidney cell line, PMID 15084582; anti tag coimmunoprecipitation, kidney cell line, PMID 11960013; two hybrid, PMID 11960013; protein complementation assay, PMID 18221795; enzymatic study, PMID 11960013; enzymatic study, PMID 16024789
- IRAK4 physically interacts with PTPRC (physical interaction). coimmunoprecipitation, T cell, T lymphocyte, PMID 16574867
- IRAK4 physically interacts with TBPL1 (physical interaction). two hybrid, PMID 16169070
- IRAK4 physically interacts with TLR5 (physical interaction). anti tag coimmunoprecipitation, epithelial cell, kidney, PMID 17138965
- IRAK4 physically interacts with TRAF6 (physical interaction). anti tag coimmunoprecipitation, kidney cell line, PMID 11960013
- MYD88 physically interacts with IRAK4 (physical interaction). two hybrid, PMID 12860405; coimmunoprecipitation, kidney cell line, PMID 15084582; coimmunoprecipitation, kidney cell line, PMID 17486091; anti tag coimmunoprecipitation, kidney cell line, PMID 11960013; x-ray crystallography, PMID 20485341; protein complementation assay, PMID 18221795; two hybrid, PMID 12538665; pull down, PMID 20485341
- NCF1 physically interacts with IRAK4 (physical interaction). coimmunoprecipitation, neutrophil, peripheral blood mononuclear cell, PMID 17217339
- Phosphorylation of IRAK4 by IRAK4 (phosphorylation reaction; IRAK4 as enzyme, IRAK4 as enzyme target). protein kinase assay, PMID 21220427
- Phosphorylation of IRAK4 by IRAK4 (phosphorylation; IRAK4 as enzyme, IRAK4 as enzyme target). in-gel kinase assay, epithelial cell, ovary, PMID 17141195
- Phosphorylation of PELI1 by IRAK4 (phosphorylation reaction; PELI1 as enzyme target, IRAK4 as enzyme). protein kinase assay, PMID 17997719
- Phosphorylation of IRAK1 by IRAK4 (phosphorylation; IRAK1 as enzyme target, IRAK4 as enzyme). in-gel kinase assay, kidney cell line, PMID 12538665
- TLR4 interacts with IRAK4 (physical association). anti bait coimmunoprecipitation, monocyte, peripheral blood, PMID 21220427; affinity chromatography technology, PMID 21220427